cysteine-dependent adenosine diphosphate thiazole synthase
EC 2.4.2.60
Class: Transferases > Glycosyltransferases > Pentosyltransferases
Systematic name: NAD+:glycine ADP-D-ribosyltransferase (dehydroalanine-producing)
Also called: THI4 (gene name) (ambiguous); THI1 (gene name); ADP-thiazole synthase

Reaction
- NAD+ + glycine + [ADP-thiazole synthase]-L-cysteine = nicotinamide + ADP-5-ethyl-4-methylthiazole-2-carboxylate + [ADP-thiazole synthase]-dehydroalanine + 3 H2O

Reactions in KEGG
- NAD+ + Glycine + [Protein]-L-cysteine <=> ADP-5-ethyl-4-methylthiazole-2-carboxylate + Nicotinamide + [Protein]-dehydroalanine + 3 H2O (R10685)

Substrates
- NAD+; glycine; [ADP-thiazole synthase]-L-cysteine

Products
- nicotinamide; ADP-5-ethyl-4-methylthiazole-2-carboxylate; [ADP-thiazole synthase]-dehydroalanine; H2O

Pathways
- Thiamine metabolism (map00730)
- Metabolic pathways (map01100)

Comment
- This iron dependent enzyme, found in fungi, plants, and some archaea, is involved in the thiamine phosphate biosynthesis pathway. It is a single turn-over enzyme since the cysteine residue is not regenerated in vivo [3]. The homologous enzyme in archaea (EC 2.4.2.59, sulfide-dependent adenosine diphosphate thiazole synthase) uses sulfide as sulfur donor.

Orthologs
- cysteine-dependent adenosine diphosphate thiazole synthase (THI4, THI1, K03146): budding yeast THI4; Arabidopsis THI1

History
- EC 2.4.2.60 created 2018

References
- Godoi PH et al. Structure of the thiazole biosynthetic enzyme THI1 from Arabidopsis thaliana. J Biol Chem 281:30957-66 (2006) PMID:16912043
- Chatterjee A et al. Saccharomyces cerevisiae THI4p is a suicide thiamine thiazole synthase. Nature 478:542-6 (2011) PMID:22031445
- Zhang X et al. Structural Basis for Iron-Mediated Sulfur Transfer in Archael and Yeast Thiazole  Synthases. Biochemistry 55:1826-38 (2016) PMID:26919468
- Hwang S et al. Conserved active site cysteine residue of archaeal THI4 homolog is essential for thiamine biosynthesis in Haloferax volcanii. BMC Microbiol 14:260 (2014) PMID:25348237
